Organism: Homo sapiens
Source: CollecTRI2
Regulator class: candidate transcription cofactor
Content: signed links from curated resources and from text mining of abstracts (ExTRI2); counts in brackets are statements of an increase or a decrease

Activated targets (4):
- AKT1 (AKT serine/threonine kinase 1): ExTRI2; PMID 26169051
- EIF2AK3 (eukaryotic translation initiation factor 2 alpha kinase 3): ExTRI2; PMID 24654783
- NOS3 (nitric oxide synthase 3): ExTRI2 (5 up, 0 down); PMID 32297634, 15569929, 26169051, 24654783, 37147942
- NR3C2 (nuclear receptor subfamily 3 group C member 2): ExTRI2; PMID 25368024

Repressed targets (2):
- STK24 (serine/threonine kinase 24): ExTRI2 (0 up, 2 down); PMID 21985334, 24550388
- SGK1 (serum/glucocorticoid regulated kinase 1): ExTRI2; PMID 25368024

Targets with no sign in the literature, given a positive sign by the database's default rules (3):
- STRN3 (striatin 3): ExTRI2; PMID 18571342
- VIM (vimentin): ExTRI2; PMID 32280692
- CDH1 (cadherin 1): ExTRI2; PMID 32280692, 30592649

Regulator: STRN (striatin)
